A human disease entry

[Genes]
* CECR1 (adenosine deaminase 2)

[Pathways]
* Purine metabolism (hsa00230)

Name of this disease: Polyarteritis nodosa
KEGG disease H01382
Also called: Vasculitis, autoinflammation, immunodeficiency, and hematologic defects syndrome; ADA2 deficiency
Category: Immune system disease

Polyarteritis nodosa, also known as vasculitis, autoinflammation, immunodeficiency, and hematologic defects syndrome (VAIHS), is a systemic necrotizing vasculitis that affects medium and small muscular arteries. The ensuing tissue ischemia can affect any organ, including the skin, musculoskeletal system, kidneys, gastrointestinal tract, and the cardiovascular and nervous systems. In most cases, onset of the disease occurred during childhood. Polyarteritis nodosa is most often primary. Recessive mutations in the adenosine deaminase 2 (ADA2)-encoding gene CECR1 have been found from patients of this disease.

[Parent group]
* Inherited autoinflammatory disease

[Classification]
* Human diseases in ICD-11 classification > 04 Diseases of the immune system > Nonorgan specific systemic autoimmune disorders > 4A44  Vasculitis

[Cross-references]
* ICD-11: 4A44.4
* MeSH: D010488
* OMIM: 615688

[References]
* Navon Elkan P et al. Mutant adenosine deaminase 2 in a polyarteritis nodosa vasculopathy. N Engl J Med 370:921-31 (2014) doi:10.1056/NEJMoa1307362
* Guillevin L et al. Hepatitis B virus-associated polyarteritis nodosa: clinical characteristics, outcome, and impact of treatment in 115 patients. Medicine (Baltimore) 84:313-22 (2005) doi:10.1097/01.md.0000180792.80212.5e
